Type: chemical
Organism: Homo sapiens

Targets:
[this chemical] down-regulates the activity of DRD2 by chemical inhibition. PMID 7576010
[this chemical] down-regulates the activity of DRD3 by chemical inhibition. PMID 7576010

Regulator: sulpiride
Identifier: CHEBI:32168